Pathway: CTP biosynthesis via de novo pathway
Organism: Escherichia coli O9:H4 (strain HS)

Class: Pyrimidine metabolism

Sub-pathway: UDP from UMP (UMPK route)
Step 1 of 1: Uridylate kinase, gene pyrH (EcHS_A0173), UniProt A7ZWB7, EC 2.7.4.22
  UMP + ATP = UDP + ADP [RHEA:24400]
  Regulation: Allosterically activated by GTP. Inhibited by UTP.
  Location: Cytoplasm
  Function: Catalyzes the reversible phosphorylation of UMP to UDP.
  Evidence for the pathway: by sequence model

Sub-pathway: CTP from UDP
Step 2 of 2: CTP synthase, gene pyrG (EcHS_A2924), UniProt A8A3R5, EC 6.3.4.2
  UTP + L-glutamine + ATP + H2O = CTP + L-glutamate + ADP + phosphate + 2 H(+) [RHEA:26426]
  L-glutamine + H2O = L-glutamate + NH4(+) [RHEA:15889]
  UTP + NH4(+) + ATP = CTP + ADP + phosphate + 2 H(+) [RHEA:16597]
  Regulation: Allosterically activated by GTP, when glutamine is the substrate; GTP has no effect on the reaction when ammonia is the substrate. The allosteric effector GTP functions by stabilizing the protein conformation that binds the tetrahedral intermediate(s) formed during glutamine hydrolysis. Inhibited by the product CTP, via allosteric rather than competitive inhibition.
  Function: Catalyzes the ATP-dependent amination of UTP to CTP with either L-glutamine or ammonia as the source of nitrogen. Regulates intracellular CTP levels through interactions with the four ribonucleotide triphosphates.
  Evidence for the pathway: by sequence model
